Caption: Figure 3. Working model of role of RACK1A in D-allose regulated GA induced seed germination and early seedling development signal transduction pathway. D-allose may negatively regulate GA-mediated seed germination and early seedling development through the inhibition of RACK1A expression. Molecular genetics studies indicate that RACK1A regulates gibberellin induced seed germination and early seedling development and that this process is inhibited by rare sugar D-allose. In the absence of epistasis data, the precise position of RACK1A in the GA3signaling pathway cannot be ascertained. Based on the current data, a presumed position of RACK1A is indicated that is promoting GA3 induced seed germination and seedling development. For the lack of concrete data, role of other isoforms of RACK1 genes are omitted from the model.
Paper: Arabidopsis scaffold protein RACK1A modulates rare sugar D-allose regulated gibberellin signaling. Herman Fennell, et al. Plant Signal Behav. 2012 Nov 1;7(11):1407-1410. PMC3548859, F3
Pathway figure: Arabidopsis scaffold protein RACK1A modulates rare sugar D-allose regulated gibberellin signaling
